Text mining of the figure suggests these Homo sapiens genes: BAD, BAX, APAF1, AR, RECK, TIMP2, MTOR, PCNA

Caption: PI3K/Akt/mTOR/ERK/NF-κB signalling axis pathway plays an important role in regulating a broad range of cellular functions, including cell survival, growth, proliferation, invasion, apoptosis, angiogenesis, cell cycle and migration. Gedunin and epalrestat inhibit ROS generation and AR expression in the SCC131 cell line, and the coactivation of ERK and Akt is coupled with IKK/NF-κB signalling abrogation. Epalrestat and gedunin influence subcellular localization and phosphorylation, which modulate the expression of transcription factors and key oncogenic signalling kinases. Gedunin and epalrestat inhibit AR-mediated ROS signalling, which leads to the upregulation of Bcl-2, Bcl-XL, p-Bad, survivin, MMP-2, MMP-9, cyclin D1, c-Myc, PCNA, VEGF, and VEGFR2 and downregulation of Bax, cytochrome c, Apaf1, caspase-3, caspase-9, PARP, TIMP-2, RECK and p21.
Paper: Plant-Based Antioxidant Extracts and Compounds in the Management of Oral Cancer. Suraj Prakash, et al. Antioxidants (Basel). 2021 Sep;10(9):1358. PMC8466097, F2
Pathway figure: Plant-Based Antioxidant Extracts and Compounds in the Management of Oral Cancer
